Automatic matches of the figure's words to Homo sapiens gene names (unchecked): LSS, SQLE

Caption: The principal steps of cholesterol biosynthetic pathway. MGR: 3-hydroxy-3-methylglutaryl-CoA reductase; SQS: Squalene synthase; SQLE: Squalene epoxidase; OSC: Oxidosqualene cyclase; GPP: Geranyl pyrophosphate.
Paper: Regulation and deregulation of cholesterol homeostasis: The liver as a metabolic “power station”. Laura Trapani, et al. World J Hepatol. 2012 Jun 27;4(6):184-190. PMC3388116, F1
Pathway figure: The principal steps of cholesterol biosynthetic pathway
